Il17f: innate immunity interactions
Curated in InnateDB. Organism: Mus musculus.

Ep300 interacts with Il17f (physical association; Il17f dna). chromatin immunoprecipitation assay, T-helper 17 cell, spleen, PMID 24486067
Etv5 interacts with Il17f (physical association; Etv5 dna, Il17f dna). chromatin immunoprecipitation assay, T-helper 17 cell, spleen, PMID 24486067
IL17RC interacts with Il17f (physical association). fluorescence-activated cell sorting, epithelial cell, embryonic kidney cell line, PMID 17911633
Il17a interacts with Il17f (physical association). anti bait coimmunoprecipitation, helper T cell, PMID 17452998
Il17f interacts with Ep300 (physical association). chromatin immunoprecipitation assay, T cell, PMID 21278738
Il17f interacts with Il17rc (physical association). fluorescence-activated cell sorting, epithelial cell, embryonic kidney cell line, PMID 17911633; pull down, PMID 21993849
Il17f interacts with Stat3 (physical association). chromatin immunoprecipitation assay, T cell, PMID 21278738
Il17f interacts with Stat3 (physical association; Il17f dna). chromatin immunoprecipitation array, T-helper 17 cell, spleen, PMID 20493732
Il17f interacts with Stat5a (physical association). chromatin immunoprecipitation assay, T cell, PMID 21278738